MNXR171284: reaction in the MetaNetX namespace

Reaction: D-glucose + N-octadecanoylsphing-4-enine = beta-D-glucosyl-(1<->1)-N-octadecanoylsphing-4-enine + H2O
Mass and charge balanced.
Compounds:
- D-glucose (MNXM1364061; chebi:4167), C6H12O6, charge 0, SMILES OC[C@H]1OC(O)[C@H](O)[C@@H](O)[C@@H]1O
- N-octadecanoylsphing-4-enine (MNXM1369605; chebi:72961), C36H71NO3, charge 0, SMILES CCCCCCCCCCCCC/C=C/[C@@H](O)[C@H](CO)NC(=O)CCCCCCCCCCCCCCCCC
- beta-D-glucosyl-(1<->1)-N-octadecanoylsphing-4-enine (MNXM55042; chebi:84719), C42H81NO8, charge 0, SMILES CCCCCCCCCCCCC/C=C/[C@@H](O)[C@H](CO[C@@H]1O[C@H](CO)[C@@H](O)[C@H](O)[C@H]1O)NC(=O)CCCCCCCCCCCCCCCCC
- H2O (WATER; mnx:WATER), H2O, charge 0, SMILES [H]O[H]

The same reaction in each source database:
- Rhea 59284: beta-D-glucosyl-(1<->1)-N-octadecanoylsphing-4-enine + H2O = N-octadecanoylsphing-4-enine + D-glucose
